NAD-dependent protein deacetylase sirtuin 1
KEGG ortholog K11411
Symbol: SIRT1, SIR2L1
EC: 2.3.1.286

## Reactions catalysed
  NAD+ + Histone N6-acetyl-L-lysine + H2O <=> Nicotinamide + Histone-L-lysine + O-Acetyl-ADP-ribose + H+ (R10633)
  NAD+ + Protein N6-acetyl-L-lysine + H2O <=> Nicotinamide + Protein lysine + O-Acetyl-ADP-ribose + H+ (R10634)

## Pathways
  Nicotinate and nicotinamide metabolism (map00760)
  Metabolic pathways (map01100)
  FoxO signaling pathway (map04068)
  Efferocytosis (map04148)
  AMPK signaling pathway (map04152)
  Longevity regulating pathway (map04211)
  Longevity regulating pathway - worm (map04212)
  Longevity regulating pathway - multiple species (map04213)
  Cellular senescence (map04218)
  Wnt signaling pathway (map04310)
  Glucagon signaling pathway (map04922)
  Alcoholic liver disease (map04936)
  Amphetamine addiction (map05031)
  MicroRNAs in cancer (map05206)

## Functional classification
  KEGG Orthology (KO) > Brite Hierarchies > Protein families: genetic information processing > Chromosome and associated proteins
  KEGG Orthology (KO) > Brite Hierarchies > Protein families: genetic information processing > Mitochondrial biogenesis
  Enzymes > 2. Transferases > 2.3  Acyltransferases > 2.3.1  Transferring groups other than aminoacyl groups > 2.3.1.286  protein acetyllysine N-acetyltransferase
  Chromosome and associated proteins > Eukaryotic type > Histone modification proteins > HDACs (histone deacetylases) > SIRTs (sirtuins, class III HDACs)
  Mitochondrial biogenesis > Mitochondrial quality control factors > Regulator of mitochondrial biogenesis > Other regulator of mitochondrial biogenesis

## Genes in model organisms
  Homo sapiens (human): SIRT1
  Mus musculus (house mouse): Sirt1
  Drosophila melanogaster (fruit fly): Sirt1
  Caenorhabditis elegans (nematode): sir-2.1
  Rattus norvegicus (rat): Sirt1
  Danio rerio (zebrafish): sirt1

## Cross-references
  GO: 0034979

## References
  Vaziri H et al. hSIR2(SIRT1) functions as an NAD-dependent p53 deacetylase. Cell 107:149-59 (2001) doi:10.1016/S0092-8674(01)00527-X
  Li X et al. SIRT1 deacetylates and positively regulates the nuclear receptor LXR. Mol Cell 28:91-106 (2007) doi:10.1016/j.molcel.2007.07.032
  Frye RA. Characterization of five human cDNAs with homology to the yeast SIR2 gene: Sir2-like proteins (sirtuins) metabolize NAD and may have protein ADP-ribosyltransferase activity. Biochem Biophys Res Commun 260:273-9 (1999) doi:10.1006/bbrc.1999.0897
